A compound

## Properties
  Formula: C19H23NO4
  Exact mass: 329.1627
  Mol weight: 329.39

## Reactions
  this compound + NADP+ <=> 1,2-Dehydroreticuline + NADPH (R04695, EC 1.5.1.27)
  this compound + [Reduced NADPH---hemoprotein reductase] + Oxygen <=> Salutaridine + [Oxidized NADPH---hemoprotein reductase] + 2 H2O (R04696, EC 1.14.19.67)
  S-Adenosyl-L-methionine + (R)-Norreticuline <=> S-Adenosyl-L-homocysteine + this compound (R05216, EC 2.1.1.115)
  this compound + S-Adenosyl-L-methionine <=> Laudanine + S-Adenosyl-L-homocysteine (R08788, EC 2.1.1.291)
  this compound + S-Adenosyl-L-methionine <=> (-)-Laudanidine + S-Adenosyl-L-homocysteine (R10606, EC 2.1.1.291)

## Pathways
  Isoquinoline alkaloid biosynthesis (map00950)
  Biosynthesis of alkaloids derived from shikimate pathway (map01063)
  Metabolic pathways (map01100)
  Biosynthesis of secondary metabolites (map01110)

## Modules
  Morphine biosynthesis, (S)-reticuline => morphine (M00944)

## Classification
  Phytochemical compounds > Alkaloids > Alkaloids derived from tyrosine > Isoquinoline alkaloids

Name of this compound: (R)-Reticuline
KEGG compound C05178
Also called: (1R)-1,2,3,4-Tetrahydro-1-[(3-hydroxy-4-methoxyphenyl)methyl]-6-methoxy-2-methyl-7-isoquinolinol

## Cross-references
  CAS: 3968-19-2
  PubChem: 7589
  NIKKAJI: J471.974C
